MNXR156939: Exchange of Acetyl-Vanilalanine

Reaction: N-Acetylvanilalanine [side 1] = N-Acetylvanilalanine [side 2]
Mass and charge balanced. Transport between compartments.
Compounds:
- N-Acetylvanilalanine (MNXM63589; chebi:88403), C12H15NO5, charge 0, SMILES COC1=CC(CC(NC(C)=O)C(=O)O)=CC=C1O

The same reaction in each source database:
- BiGG EX_nacvanala_e (Exchange of Acetyl-Vanilalanine): N-Acetylvanilalanine [model boundary] = N-Acetylvanilalanine [extracellular]
- BiGG NACVANALAte (Secretion of Acetyl-Vanilalanine): N-Acetylvanilalanine [extracellular] = N-Acetylvanilalanine [cytosol]
- BiGG NACVANALAtm (Transport of Acetyl-Vanilalanine): N-Acetylvanilalanine [cytosol] = N-Acetylvanilalanine [mitochondrion]
- VMH NACVANALAte: N-Acetylvanilalanine [cytosol] => N-Acetylvanilalanine [extracellular]
- VMH NACVANALAtm: N-Acetylvanilalanine [mitochondrion] => N-Acetylvanilalanine [cytosol]
